TNFRSF11B
Organism: Homo sapiens
Protein name: Tumor necrosis factor receptor superfamily member 11B

Ligands in cell-cell communication lists:
- TNFSF11 (Tumor necrosis factor ligand superfamily member 11): listed by Baccin 2019 (via LIANA), CellChatDB (via LIANA), CellChatDB v2, CellPhoneDB v5, CellTalkDB, Cellinker (via LIANA), EMBRACE (via LIANA), HPMR (via LIANA), ICELLNET (via LIANA), ICELLNET v2, LIANA consensus, LRdb, NicheNet v1, NicheNet v2, OmniPath ligrecextra, Pavlicev 2017, Qiao 2014, Ramilowski 2015, connectomeDB2020, iTALK; RANKL signalling; secreted signaling; KEGG: hsa04060; Signaling by Tumor necrosis factor; ligand-receptor; Cytokine: TNF; plasma membrane; secreted ligand; literature supported; stimulation; PMID 11239407, 11733492, 9568710, 12221720, 9520411, 22664871, 14741739
- TNFSF10 (Tumor necrosis factor ligand superfamily member 10): listed by Baccin 2019 (via LIANA), CellPhoneDB v5, CellTalkDB, Cellinker (via LIANA), EMBRACE (via LIANA), ICELLNET (via LIANA), ICELLNET v2, LIANA consensus, LRdb, NicheNet v1, NicheNet v2, OmniPath ligrecextra, Pavlicev 2017, Ramilowski 2015, connectomeDB2020, iTALK; Signaling by Tumor necrosis factor; ligand-receptor; Cytokine: TNF; plasma membrane; secreted ligand; literature supported; stimulation; PMID 11239407, 9520411, 12221720
- TNFSF13 (Tumor necrosis factor ligand superfamily member 13): listed by Baccin 2019 (via LIANA), CellTalkDB, Cellinker (via LIANA), EMBRACE (via LIANA), LIANA consensus, LRdb, NicheNet v1, NicheNet v2, OmniPath ligrecextra, Qiao 2014, Ramilowski 2015, connectomeDB2020, iTALK; plasma membrane; secreted ligand; literature supported; predicted; PMID 10706119
- VWF (von Willebrand factor): listed by Baccin 2019 (via LIANA), CellTalkDB, Cellinker (via LIANA), EMBRACE (via LIANA), ICELLNET v2, LIANA consensus, LRdb, NicheNet v1, NicheNet v2, OmniPath ligrecextra, Ramilowski 2015, connectomeDB2020, iTALK; Cytokine: TNF; secreted ligand; literature supported; predicted; PMID 15799029
- FN1 (Fibronectin): listed by Baccin 2019 (via LIANA), CellTalkDB, Cellinker (via LIANA), EMBRACE (via LIANA), LIANA consensus, LRdb, NicheNet v1, NicheNet v2, OmniPath ligrecextra, Ramilowski 2015, connectomeDB2020, iTALK; secreted ligand; literature supported; predicted; PMID 15799029
- THBS1 (Thrombospondin-1): listed by Baccin 2019 (via LIANA), CellTalkDB, Cellinker (via LIANA), EMBRACE (via LIANA), LIANA consensus, LRdb, NicheNet v1, NicheNet v2, OmniPath ligrecextra, Ramilowski 2015, connectomeDB2020, iTALK; secreted ligand; literature supported; predicted; PMID 15799029
- VTN (Vitronectin): listed by CellTalkDB, Cellinker (via LIANA), EMBRACE (via LIANA), LIANA consensus, LRdb, NicheNet v1, NicheNet v2, OmniPath ligrecextra, Ramilowski 2015, connectomeDB2020, iTALK; secreted ligand; literature supported; predicted; PMID 15799029
- EGF (Pro-epidermal growth factor): listed by Cellinker (via LIANA), LIANA consensus, NicheNet v2
- GPC3 (Glypican-3): listed by Cellinker (via LIANA), LIANA consensus, NicheNet v2
- HAPLN1 (Hyaluronan and proteoglycan link protein 1): listed by Cellinker (via LIANA), LIANA consensus, NicheNet v2
- LTF (Lactotransferrin): listed by Cellinker (via LIANA), LIANA consensus, NicheNet v2
- SLITRK1 (SLIT and NTRK-like protein 1): listed by Cellinker (via LIANA), LIANA consensus, NicheNet v2
- SIGLEC7 (Sialic acid-binding Ig-like lectin 7): listed by Cellinker (via LIANA), NicheNet v2
- SIGLEC9 (Sialic acid-binding Ig-like lectin 9): listed by Cellinker (via LIANA), NicheNet v2
- ACE2 (Angiotensin-converting enzyme 2): listed by NicheNet v2
- ARMH4 (Armadillo-like helical domain-containing protein 4): listed by NicheNet v2
- Chloride ion: listed by MetaLinksDB; metabolite binding; score 795
- Estradiol: listed by MetaLinksDB; metabolite inhibition; score 900; metabolite activation
- GPC1 (Glypican-1): listed by Cellinker (via LIANA)
- GPC4 (Glypican-4): listed by Cellinker (via LIANA)
- GPC6 (Glypican-6): listed by NicheNet v2
- IL7R (Interleukin-7 receptor subunit alpha): listed by Cellinker (via LIANA)
- NRP1 (Neuropilin-1): listed by NicheNet v2
- NRXN2 (Neurexin-2): listed by NicheNet v2
- NRXN3 (Neurexin-3): listed by NicheNet v2